Reaction: dTDP-L-oleandrose + Avermectin A2b aglycone = Avermectin A2b monosaccharide + dTDP + 3 H(+)
Mass and charge balanced.

The same reaction in each source database:
- ModelSEED: dTDP-L-oleandrose + Avermectin A2b aglycone = dTDP + Avermectin A2b monosaccharide

Names: R06494
EC numbers: 2.4.1.-
Source identifiers: ModelSEED rxn04355
MetaNetX MNXR195920
